Causal activity model. Organism: Mus musculus.

1. activity of Abcc1 [PMID 17169333]
   is causally upstream of or within step 2 (macrophage activation) [PMID 17169333]
2. macrophage activation
   part of: response to lipopolysaccharide [PMID 17169333]
3. activity of Abcc1 [PMID 17169333]
   is causally upstream of or within step 4 (intracellular nitrogen homeostasis) [PMID 17169333]
4. intracellular nitrogen homeostasis
   part of: response to lipopolysaccharide [PMID 17169333]
   nitrite production
5. activity of Abcc1 [PMID 17169333]
   is causally upstream of or within step 6 (gene expression) [PMID 17169333]
6. gene expression
   input: Nos2 [PMID 17169333]

Gene products: Abcc1, Nos2

Model: Abcc1 mouse PMID:17169333